Transcription factor: DDIT3 (DNA damage inducible transcript 3)
Species: Homo sapiens
Database: TRRUST v2
Content: regulatory links found by sentence-based text mining and checked by hand

Activated targets (5):
- ATG5 (autophagy related 5): PMID 20038797
- TRIB3 (tribbles pseudokinase 3): PMID 15775988, 18940792
- IL6 (interleukin 6): PMID 12706815
- MAP1LC3B (microtubule associated protein 1 light chain 3 beta): PMID 20038797
- RTN3 (reticulon 3): PMID 17191123

Repressed targets (8):
- ANKRD1 (ankyrin repeat domain 1): PMID 19299913
- NOS3 (nitric oxide synthase 3): PMID 22265908
- ASNS (asparagine synthetase (glutamine-hydrolyzing)): PMID 18940792
- CEBPA (CCAAT enhancer binding protein alpha): PMID 21983012
- SIRT1 (sirtuin 1): PMID 21801305
- ATF2 (activating transcription factor 2): PMID 16164412
- ATF5 (activating transcription factor 5): PMID 16164412
- SIRT2 (sirtuin 2): PMID 21801305

Targets reported both ways (1):
- TNFRSF10B (TNF receptor superfamily member 10b): PMID 15322075, 15994939, 18593935, 18794136, 21044953, 21726997, 21941003, 18172319, 20157774, 22328338

Targets, direction not stated (4):
- CDK2 (cyclin dependent kinase 2): PMID 20017906
- TF (transferrin): PMID 12939601
- MCL1 (MCL1 apoptosis regulator, BCL2 family member): PMID 22253918
- CXCL8 (C-X-C motif chemokine ligand 8): PMID 18772138
